sphingosine 1-phosphate
Mus musculus, Comparative Toxicogenomics Database, MeSH C060506

Sphingosine 1-phosphate results in increased phosphorylation of protein:
- Akt1 (PMID 15946935)

Sphingosine 1-phosphate results in increased expression of mRNA:
- Ccn2 (PMID 25690654)

Sphingosine 1-phosphate results in increased expression of protein:
- Pecam1 (PMID 19349368)

Effects on cell and tissue processes:
- [2-chloroethyl ethyl sulfide affects metabolic process] which results in decreased abundance of sphingosine 1-phosphate, in Plasma (PMID 34534560)
- sphingosine 1-phosphate results in increased positive regulation of actin filament polymerization, in Ovary (PMID 25690654)
- sphingosine 1-phosphate results in increased positive regulation of ovarian follicle development, in Ovary (PMID 25690654)
- sphingosine 1-phosphate results in increased positive regulation of protein import into nucleus, in Ovary (PMID 25690654)
- [sphingosine 1-phosphate results in increased positive regulation of protein import into nucleus] which affects the localization of YAP1 protein, in Ovary (PMID 25690654)
- [2,4,5,2',4',5'-hexachlorobiphenyl affects sphingosine metabolic process] which results in decreased abundance of sphingosine 1-phosphate, in Embryo, Mammalian, Neural Stem Cells, Cell Line (PMID 34627992)
